# PRKG1 (protein kinase cGMP-dependent 1)

Organism: Bos taurus
Source: PhosphoSitePlus kinase-substrate dataset
Notation: residue and position, then seven residues on each side, with modifiable residues in lower case

Substrates (9):
- TNNI3 (troponin I3, cardiac type): S25 PPVRRRssANYRAYA in Troponin-I_N (in vitro, human kinase); S24 PPPVRRRssANYRAY in Troponin-I_N (in vitro, human kinase)
- HMGN2 (high mobility group nucleosomal binding domain 2): S29 QRRSARLsAKPAPPK in HMG14_17 (in vitro)
- GUCA1B (guanylate cyclase activator 1B): S201 ISQQRRKsAMF____ (in vitro)
- HMGN1 (high mobility group nucleosome binding domain 1): S25 KRRSARLsAKPAPAK in HMG14_17 (in vitro); S7 _MPKRKVsSAEGAAK in HMG14_17 (in vitro)
- H1-2 (H1.2 linker histone, cluster member): S36 AGARRKAsGPPVSEL (in vitro, human kinase); S36 AGARRKAsGPPVSEL (in vitro)
- PRKAR1A (protein kinase cAMP-dependent type I regulatory subunit alpha): S100 RRRRGAIsAEVYTEE (in vitro)
- H2BC19 (H2B clustered histone 19): S32 DGKKRKRsRKEsYSV in Histone (in vitro, human kinase); S32 DGKKRKRsRKEsYSV in Histone (in vitro); S36 RKRsRKEsYSVYVYK in Histone (in vitro)
- PRKG1 (protein kinase cGMP-dependent 1): T85 RQAFRKFtKSERSKD (in vitro); S27 KELEKRLsEKEEEIQ in PKcGMP_CC (in vitro); T59 THIGPRTtRAQGIsA (in vitro); S51 QsVLPVPsTHIGPRT (in vitro); S45 RKLHKCQsVLPVPsT (in vitro); S65 TtRAQGIsAEPQTYR (in vitro); T517 GFGKKTWtFCGTPEY in Pkinase (in vitro); S73 AEPQTYRsFHDLRQA (in vitro)
- PDE5A (phosphodiesterase 5A): S92 GTPTRKIsASEFDRP (in vitro, human kinase)
